Gene product interaction network of immune and inflammatory responsive genes associated with smoking in females generated from the information in the Ingenuity knowledge base, version 7.6
Differential Effect of Active Smoking on Gene Expression in Male and Female Smokers. Sunirmal Paul, et al. J Carcinog Mutagen. 2014;5:1000198. PMC4303254, F3

Gene product interaction network of immune and inflammatory responsive genes associated with smoking in females generated from the information in the Ingenuity knowledge base, version 7.6. Genes or gene products are represented as nodes, and the biological relationship between two nodes is represented as an edge (line). Solid lines represent direct relationship and dashed line represents indirect relationship between nodes. The intensity of node color indicates the degree of up- (red) or down- (green) regulation in smokers. Grey nodes represent molecules not altered in smokers added by Ingenuity to show network connections. The yellow node is a cigarette smoke toxicant manually added to the network. The shape of each node indicates the gene product’s functional class as shown in the key. The genes involved in immune/inflammatory responses are highlighted in yellow, and those involved both in immune/inflammatory responses and the NK cell signaling pathway are highlighted in purple. Immune/inflammatory genes known to be influenced by female hormones (progesterone and estrogen) are linked with yellow edges.

Text mining of the figure suggests these Homo sapiens genes: F13A1, DNAH12, CHCHD2, HNF4A, PBX1, DNM3, NMUR1, PF4, MYLK, SH2D2A, MYBL1, PRDM5, KLRF1, CLU, SLAMF7, GRM5, PTGDR, PDGFA, TXK, PROS1, CCR4, F2R, ACSBG1, BMP2, FASLG, GPR15, RGS6, LDHA, GZMA, GPR68, GRB2, ELL3, GSTA2, MYRIP, RAB6B, RAB27B, GNAZ, PHLDB2, KIF20A, DLG5, KLRB1, PRSS23, DHRS2, TBXA2R, NCR1, CACNA2D2, PRKAR2B, KLRG1, SPON2, ME1, GNLY, PTGDS, AUTS2, PPP2R2B, SMOX, EOMES, LTK, ACRBP, PRNP, GGTA1, ZFYVE28
